Drug group: Alfentanil
KEGG drug group DG00792

[Class]
- Neuropsychiatric agent
- DG02030  Anesthetics
- DG02027  General anesthetics
- DG02026  Opioid anesthetics
- DG01564  Opioid receptor agonist
- DG01563  mu-Opioid receptor agonist
- Analgesic
- DG01984  Opioid analgesics

[Members]
- D07122  Alfentanil (INN)
- D00835  Alfentanil hydrochloride (USP)

[Comment]
- ATC code: N01AH02
